A KEGG ortholog group

[Reactions catalysed]
* ATP + L-Histidine + tRNA(His) <=> AMP + Diphosphate + L-Histidyl-tRNA(His) (R03655)

[Pathways]
* Aminoacyl-tRNA biosynthesis (map00970)

[Diseases]
* Charcot-Marie-Tooth disease (H00264)
* Usher syndrome (H00779)
* Perrault syndrome (H02095)

[Functional classification]
* KEGG Orthology (KO) > Brite Hierarchies > Protein families: metabolism > Amino acid related enzymes
* KEGG Orthology (KO) > Brite Hierarchies > Protein families: genetic information processing > Transfer RNA biogenesis
* Enzymes > 6. Ligases > 6.1  Forming carbon-oxygen bonds > 6.1.1  Ligases forming aminoacyl-tRNA and related compounds > 6.1.1.21  histidine---tRNA ligase
* Amino acid related enzymes > Aminoacyl-tRNA synthetase > Class II (A)
* Transfer RNA biogenesis > Eukaryotic type > Aminoacyl-tRNA synthetases (AARSs) > Other AARSs
* Transfer RNA biogenesis > Prokaryotic type > Aminoacyl-tRNA synthetases (AARSs) > Other AARSs
* Aminoacyl-tRNA synthetases [br01613.html] > Aminoacyl-tRNA synthetases in prokaryotes and eukaryotes

This ortholog is histidyl-tRNA synthetase.
KEGG ortholog K01892
Symbol: HARS, hisS
EC: 6.1.1.21

[Genes in model organisms]
* Homo sapiens (human): HARS2, HARS1
* Mus musculus (house mouse): Hars1, Hars2
* Drosophila melanogaster (fruit fly): HisRS
* Caenorhabditis elegans (nematode): hars-1, rbm-22
* Saccharomyces cerevisiae (budding yeast): HTS1
* Arabidopsis thaliana (thale cress): AT3G02760, HRS1, AT5G03406
* Escherichia coli K-12 MG1655: hisS
* Bacillus subtilis subsp. subtilis 168: hisS
* Rattus norvegicus (rat): Hars2, Hars1
* Danio rerio (zebrafish): hars
* Schizosaccharomyces pombe (fission yeast): hrs1
* Oryza sativa japonica (Japanese rice): 4330767, HisRS
* Mycobacterium tuberculosis H37Rv: hisS
* Pseudomonas aeruginosa PAO1: hisS
* Synechocystis sp. PCC 6803: hisS

[Cross-references]
* COG: COG0124
* GO: 0004821

[References]
* Natsoulis G et al. The HTS1 gene encodes both the cytoplasmic and mitochondrial histidine tRNA synthetases of S. cerevisiae. Cell 46:235-43 (1986) PMID:3521891
* Szymanski M et al. Aminoacyl-tRNA synthetases database. Nucleic Acids Res 29:288-90 (2001) doi:10.1093/nar/29.1.288
